Pathway figure: HIV-1 STIMULATES NUCLEAR ENTRY OF AMYLOID BETA VIA DYNAMIN DEPENDENT EEA1 AND TGFB/SMAD SIGNALING
Paper: HIV-1 STIMULATES NUCLEAR ENTRY OF AMYLOID BETA VIA DYNAMIN DEPENDENT EEA1 AND TGF-β/SMAD SIGNALING. Ibolya E. András, et al. Exp Cell Res. ;323(1):66-76. PMC4019515, F7
Candidate Homo sapiens genes, from OCR of the figure and alias matching: TGFBR3, TGFBR2, SMAD2, TGFBR1, SMAD3

Caption: Our data indicate that HIV-1-induced nuclear Aβ accumulation in brain endothelial cells is dynamin-dependent, involving EEA1 and the TGF-β/Smad signaling pathway. Dynamin colocalizes with EEA1 in the perinuclear region of endothelial cells, appears to be upstream from the EEA1- and TGF-β/Smad signaling routes and may act as a master regulator of these signaling pathways and control nuclear uptake of Aβ. These events may contribute to HIV-1-induced brain deposition of amyloid and ultimately to the development of cognitive dysfunction in HIV-1-infected brains. Abbreviations: Aβ, amyloid beta; EEA1, early endosomal antigen 1; TGFβ-RI, transforming growth factor beta receptor type I.
